Moxisylyte
Rattus norvegicus, Comparative Toxicogenomics Database, MeSH D013948

Effects on cell and tissue processes:
- Moxisylyte inhibits the reaction [Norepinephrine results in increased gluconeogenesis], in Kidney Cortex (PMID 6255939)
- Moxisylyte inhibits the reaction [Oxymetazoline results in increased gluconeogenesis], in Kidney Cortex (PMID 6255939)
